Phosphatidylglycerol (1-(9Z,12Z,15Z)-octadecatrienoyl,2-hexadecanoyl, 18:3(9Z,12Z,15Z)/16:0) (cpd30493) in ModelSEED biochemistry

Formed in:
- 4 NADPH + O2 + Oxidizedferredoxin + Phosphatidylglycerol (1-(9Z,12Z)-octadecadienoyl,2-hexadecanoyl, 18:2(9Z,12Z)/16:0) <=> 2 H2O + 4 NADP + Reducedferredoxin + Phosphatidylglycerol (1-(9Z,12Z,15Z)-octadecatrienoyl,2-hexadecanoyl, 18:3(9Z,12Z,15Z)/16:0) (rxn35181)
Consumed in:
- 4 NADPH + O2 + Oxidizedferredoxin + Phosphatidylglycerol (1-(9Z,12Z,15Z)-octadecatrienoyl,2-hexadecanoyl, 18:3(9Z,12Z,15Z)/16:0) <=> 2 H2O + 4 NADP + Reducedferredoxin + Phosphatidylglycerol (1-(9Z,12Z,15Z)-octadecatrienoyl,2-(3E)-hexadecenoyl, 18:3(9Z,12Z,15Z)/16:1(3E)) (rxn35172)